A biosynthetic gene cluster
Organism: Streptomyces sp. SPB074 (NCBI taxon 465543)
Biosynthetic class: PKS, Type II
Locus: GG770539.1, positions 5086070-5121186
Annotation: completeness complete, quality questionable.

Genes, in cluster order
SSBG_00478 (EDY42516.1; 284 aa, - strand): daunorubicin resistance transmembrane protein. predicted role: transport
SSBG_00479 (EDY42517.2; 326 aa, - strand): daunorubicin resistance ATP-binding protein DrrA. predicted role: transport
SSBG_00481 (EDY42519.2; 206 aa, - strand): transcriptional regulator
SSBG_00482 (EDY42520.2; 144 aa, - strand): conserved hypothetical protein. predicted role: biosynthetic, additional; domains PF07366
SSBG_00483 (EDY42521.1; 269 aa, + strand): NAD dependent epimerase/dehydratase. predicted role: other
SSBG_00484 (EDY42522.1; 242 aa, + strand): methyltransferase type 11. predicted role: biosynthetic, additional
SSBG_00485 (EDY42523.2; 519 aa, - strand): secreted FAD-binding protein. predicted role: biosynthetic, additional
SSBG_00486 (EDY42524.1; 159 aa, - strand): conserved hypothetical protein
SSBG_00487 (EDY42525.1; 281 aa, - strand): transcriptional regulatory protein, C. predicted role: regulatory
SSBG_00488 (EDY42526.1; 144 aa, - strand): conserved hypothetical protein. predicted role: biosynthetic, additional; domains PF07366
SSBG_00489 (EDY42527.1; 286 aa, + strand): methyltransferase domain-containing protein. predicted role: biosynthetic, additional; domains PCMT
SSBG_00490 (EDY42528.2; 365 aa, - strand): modular polyketide synthase. predicted role: biosynthetic, additional; domain order PKS_AT
SSBG_00491 (EDY42529.1; 354 aa, - strand): 3-oxoacyl-ACP synthase III. predicted role: biosynthetic; domains ksIII
SSBG_00492 (EDY42530.1; 92 aa, - strand): oxytetracycline polyketide synthase acyl carrier protein (ACP). predicted role: biosynthetic, additional; domain order ACP
SSBG_00493 (EDY42531.1; 412 aa, - strand): tetracenomycin C polyketide beta-ketoacyl synthase 2. predicted role: biosynthetic; domain order PKS_KS(Modular-KS)
SSBG_00494 (EDY42532.1; 424 aa, - strand): tetracenomycin C polyketide beta-ketoacyl synthase 1. predicted role: biosynthetic; domain order PKS_KS(Iterative-KS)
SSBG_00495 (EDY42533.2; 118 aa, - strand): antibiotic biosynthesis monooxygenase subfamily
SSBG_00496 (EDY42534.1; 261 aa, + strand): monensin polyketide synthase ketoacyl reductase. predicted role: biosynthetic, additional; domain order PKS_KR
SSBG_00497 (EDY42535.1; 450 aa, + strand): granaticin polyketide synthase bifunctional cyclase/dehydratase. predicted role: biosynthetic, additional; domain order Polyketide_cyc2 - Polyketide_cyc2
SSBG_00498 (EDY42536.1; 440 aa, + strand): glycosyltransferase family 28 domain-containing protein. predicted role: biosynthetic, additional; domains MGT
SSBG_00499 (EDY42537.1; 205 aa, + strand): dTDP-4-dehydrorhamnose 3,5-epimerase. predicted role: biosynthetic, additional; domains dTDP_sugar_isom
SSBG_00500 (EDY42538.2; 311 aa, + strand): NAD dependent epimerase/dehydratase. predicted role: biosynthetic, additional; domains RmlD_sub_bind
SSBG_00501 (EDY42539.2; 448 aa, + strand): dTDP-4-keto-6-deoxy-L-hexose2,3-dehydratase
SSBG_00502 (EDY42540.1; 369 aa, - strand): daunorubicin biosynthesis sensory transduction protein DnrJ. predicted role: biosynthetic, additional; domain order Aminotran_5
SSBG_00503 (EDY42541.1; 291 aa, + strand): glucose-1-phosphate thymidylyltransferase. predicted role: biosynthetic, additional; domains NTP_transf_3
SSBG_00504 (EDY42542.1; 239 aa, - strand): methyltransferase type 11. predicted role: biosynthetic, additional
SSBG_00505 (EDY42543.1; 259 aa, - strand): cyclase superfamily protein
SSBG_00507 (EDY42544.1; 144 aa, + strand): hydroxylacyl-CoA dehydrogenase
SSBG_00508 (EDY42546.1; 276 aa, + strand): ketoreductase. predicted role: biosynthetic, additional; domain order PKS_KR
SSBG_00509 (EDY42547.2; 445 aa, + strand): conserved hypothetical protein. predicted role: biosynthetic, additional; domains p450
SSBG_00510 (EDY42548.2; 438 aa, + strand): glycosyltransferase family 28 domain-containing protein. predicted role: biosynthetic, additional; domains MGT
SSBG_00511 (EDY42549.1; 328 aa, + strand): dTDP-glucose 4,6-dehydratase. predicted role: biosynthetic, additional; domain order NAD_binding_4
SSBG_00512 (EDY42550.2; 300 aa, - strand): oxidoreductase family, NAD-binding Rossmann fold protein. predicted role: biosynthetic, additional
SSBG_00513 (EDY42551.2; 440 aa, + strand): lipopolysaccharide biosynthesis protein RfbH. predicted role: biosynthetic, additional; domains DegT_DnrJ_EryC1
SSBG_00514 (EDY42552.1; 319 aa, - strand): transcriptional regulatory protein, C. predicted role: regulatory

References: PMID 24191063

This cluster makes cinerubin B (MIBiG BGC0000212).

Compounds
cinerubin B: C42H51NO16, 825.3208 Da; SMILES [H][C@]12C[C@H](O[C@@H]3[C@H](C)O[C@H](C[C@@H]3N(C)C)O[C@H]3C[C@](O)(CC)[C@H](C(=O)OC)C4=CC5=C(C(O)=C34)C(=O)C3=C(O)C=CC(O)=C3C5=O)O[C@@H](C)[C@@]1([H])O[C@]1([H])O[C@@H](C)C(=O)C[C@]1([H])O2; bioactivity: antibacterial, cytotoxic; database ids npatlas:NPA019994, chemspider:66267